IMP biosynthesis via de novo pathway in Rickettsia massiliae (strain Mtu5)

Class: Purine metabolism

Sub-pathway: 5-amino-1-(5-phospho-D-ribosyl)imidazole-4-carboxamide from 5-amino-1-(5-phospho-D-ribosyl)imidazole-4-carboxylate
Step 1 of 2: Phosphoribosylaminoimidazole-succinocarboxamide synthase, gene purC (RMA_0302), UniProt A8F0X7, EC 6.3.2.6
  5-amino-1-(5-phospho-D-ribosyl)imidazole-4-carboxylate + L-aspartate + ATP = (2S)-2-[5-amino-1-(5-phospho-beta-D-ribosyl)imidazole-4-carboxamido]succinate + ADP + phosphate + 2 H(+) [RHEA:22628]
  Evidence for the pathway: by sequence model
